MNXR116096: nucleoside-phosphate kinase

Reaction: ATP (MNXM3) + a nucleoside 5'-phosphate (MNXM737907) = ADP (MNXM40333) + a nucleoside diphosphate (MNXM735701)
Mass and charge balanced.
EC numbers: 2.7.4.4 (nucleoside-phosphate kinase)

The same reaction in each source database:
- MetaCyc NUCLEOSIDE-PHOSPHATE-KINASE-RXN: a nucleoside 5'-monophosphate + ATP => a nucleoside diphosphate + ADP
